Regulator: 3',5'-cyclic AMP
Type: small molecule
Organism: Homo sapiens
Identifier: CHEBI:17489

Targets:
3',5'-cyclic AMP (small molecule) increases the expression of DIO (protein family) (indirect). PMID 29892818
3',5'-cyclic AMP (small molecule) increases the expression of DIO2 (indirect). PMID 29892818
3',5'-cyclic AMP (small molecule) up-regulates the activity of RAPGEF4 by binding. PMID 24843404
3',5'-cyclic AMP (small molecule) up-regulates the activity of PKA (protein family) by chemical activation. PMID 26687711
3',5'-cyclic AMP (small molecule) up-regulates PRKACA by chemical activation. PMID 22863277, PMID 16293724
3',5'-cyclic AMP (small molecule) down-regulates the activity of PRKAR1A by chemical inhibition. PMID 26687711
3',5'-cyclic AMP (small molecule) down-regulates the activity of PRKAR1B by chemical inhibition. PMID 26687711
3',5'-cyclic AMP (small molecule) down-regulates the activity of PRKAR2A by chemical inhibition. PMID 26687711
3',5'-cyclic AMP (small molecule) down-regulates the activity of PRKAR2B by chemical inhibition. PMID 26687711